Pathway figure: Supervised membrane swimming: small G-protein lifeguards regulate PIPK signalling and monitor intracellular PtdIns(4,5)P2 pools
Paper: Supervised membrane swimming: small G-protein lifeguards regulate PIPK signalling and monitor intracellular PtdIns(4,5)P2 pools. Megan Santarius, et al. Biochem J. 2006 Aug 15;398(Pt 1):1-13. PMC1525017, F2

Caption: Arf1 and Arf6 signal through PIPKIs to control intracellular trafficking and actin polymerization. A positive-feedback loop involving PtdIns(4,5)P2 [PI(4,5)P2], PLD and its product PA intensify Arf effects on PtdIns(4,5)P2 levels. See the text for detailed pathway descriptions. DG, diacylglycerol; DGK, DG kinase; PC, phosphatidylcholine; PI(4)P, PtdIns4P.
